MNXR156562: Lipopolysaccharide with a short O-antigenconsisting of 15 repeat unitsgroup O:62 export

Reaction: Periplasmic lipopolysaccharide group O:62 with a short O antigen polysaccharide (MNXM1092182) [side 1] = Periplasmic lipopolysaccharide group O:62 with a short O antigen polysaccharide (MNXM1092182) [side 2]
Mass and charge balanced. Transport between compartments.
Compounds:
- Periplasmic lipopolysaccharide group O:62 with a short O antigen polysaccharide (MNXM1092182; biggM:LPS62_ST)

The same reaction in each source database:
- BiGG EX_LPS62_ST_e (Lipopolysaccharide with a short O-antigenconsisting of 15 repeat unitsgroup O:62 export): Periplasmic lipopolysaccharide group O:62 with a short O antigen polysaccharide [model boundary] = Periplasmic lipopolysaccharide group O:62 with a short O antigen polysaccharide [extracellular]
- BiGG LPS62TST (Lipopolysaccharide with a short O-antigen consisting of 15 repeat units group O:62 lpt translocase via ATP binding cassette): Periplasmic lipopolysaccharide group O:62 with a short O antigen polysaccharide [extracellular] = Periplasmic lipopolysaccharide group O:62 with a short O antigen polysaccharide [periplasm]
